Drug: Pentamorphone (USAN/INN)
KEGG drug D05416

[Properties]
  Formula: C22H28N2O3
  Exact mass: 368.2100
  Mol weight: 368.47

[Efficacy]
  Analgesic (narcotic)

[Cross-references]
  CAS: 68616-83-1
  PubChem: 47207088
  LigandBox: D05416
  NIKKAJI: J363.018H
